MNXR190316: all-trans-zeta-carotene:acceptor oxidoreductase

Reaction: 2 AH2 (MNXM1102421) + all-trans-lycopene (MNXM1364638) = 2 A (MNXM35) + all-trans-zeta-carotene (MNXM726184)
Not balanced or not checked.
Compounds:
- AH2 (MNXM1102421; seedM:cpd11610)
- all-trans-lycopene (MNXM1364638; chebi:15948), C40H56, charge 0, SMILES CC(C)=CCC/C(C)=C/C=C/C(C)=C/C=C/C(C)=C/C=C/C=C(C)/C=C/C=C(C)/C=C/C=C(\C)CCC=C(C)C
- A (MNXM35; chebi:13193), H4*, charge 0, SMILES [H][*]([H])([H])[H]
- all-trans-zeta-carotene (MNXM726184; chebi:28068), C40H60, charge 0, SMILES CC(C)=CCC/C(C)=C/CC/C(C)=C/C=C/C(C)=C/C=C/C=C(C)/C=C/C=C(\C)CC/C=C(\C)CCC=C(C)C
EC numbers: 1.3.99.26 (all-trans-zeta-carotene desaturase)

The same reaction in each source database:
- ModelSEED rxn16502 (all-trans-zeta-carotene:acceptor oxidoreductase; R09659): zeta-Carotene + 2 A = Lycopene + 2 AH2
